Lymecycline Action Pathway
Source: PathBank, through Pathway Commons. Organism: Homo sapiens.
Genes (0): 
Small molecules (3): ATP; adenosine 5'-monophosphate; diphosphate(4-)
The pairs below are inferred automatically from reactions and complexes. Any citations are for those, not for the pair itself.

Network:
- ATP is used to produce adenosine 5'-monophosphate, diphosphate(4-).